# SKIDA1
Organism: Homo sapiens
Identifier: Q1XH10
Protein name: SKI/DACH domain-containing protein 1

Regulation collected from pathway and interaction resources:
- AR (Androgen receptor) regulates transcription of SKIDA1 [HTRIdb; PMID 20610535]
- FOXP3 (Forkhead box protein P3) regulates transcription of SKIDA1 [HTRIdb; PMID 20554955]

Intercellular roles and location: intracellular